Level of organisation: Molecular
Cell type: neuron
Component: process acetylcholine receptor activator activity (GO:0030549), object Nicotinic acetylcholine receptor (FMA:61796), action increased
Component: process receptor regulator activity (GO:0030545), action decreased
Upstream events: Activation, Nicotinic acetylcholine receptor
Downstream events: Altered, Ca2+-calmodulin activated signal transduction; Decrease of neuronal network function

Name: Desensitization, Nicotinic acetylcholine receptor
Key event 663, AOP-Wiki

Part of:
- Nicotinic acetylcholine receptor activation contributes to abnormal foraging and leads to colony loss/failure via abnormal role change within caste (AOP 88, as key event)
- Nicotinic acetylcholine receptor activation followed by desensitization contributes to abnormal foraging and directly leads to colony loss/failure (AOP 89, as key event)
- Nicotinic acetylcholine receptor activation contributes to abnormal roll change within the worker bee caste leading to colony loss/failure 2 (AOP 90, as key event)

How it works:
Text from LaLone et al. (2017) Weight of evidence evaluation of a network of adverse outcome pathways linking activaiton of the nicotinic acetylcholine receptor in honey bees to colony death. Science of the Total Environment 584-585, 751-775:
"Upon prolonged and repeated exposure to a nAChR agonist, desensitizationmay
occur.Desensitization is characterized by an initial opening
of the ion channel and ion exchange across the cell membrane followed
by rapid channel closure and inactivity, effectively inhibiting neurotransmission
(Quick and Lester, 2002). Further, inhibition of nAChR activity
from desensitization can lead to an up-regulation in nAChR
expression, termed pharmacological chaperoning (Srinivasan et al.,
2012; Flores et al., 1992; Marszalec et al., 2005). Exposure to
imidacloprid and thiamethoxam for 72 or 48 h, respectively was
shown to significantly increase transcriptional abundance of nAChRα1
subunit in the honey bee brain (Christen et al., 2016). In the
desensitized state, nAChR receptors have high affinity for the agonist
and therefore establish a blockade to subsequent agonist binding
(Ochoa et al., 1989). It has been demonstrated that recovery from
nAChR desensitization occurs (though not always complete) upon removal
of the agonist (Ochoa et al., 1989). However, the speed of recovery
is dependent on the concentration and duration of exposure to the
agonist, with longer exposures typically resulting in slower recovery
times (Quick and Lester, 2002). In fact, loss of functional nAChR channels
has been reported in neuronal cell line PC12 (rat adrenal gland
pheochromocytoma tumor) upon prolonged exposure to carbachol, a
cholinergic agonist (Simasko et al., 1986).
Phosphorylation of nAChR subunits is another factor that regulates
the rate of desensitization and subsequent recovery. Nicotinic acetylcholine
receptor subunits possess phosphorylation sites for cAMP-dependent
protein kinase A (PKA), protein kinase C (PKC), calciumcalmodulin-
dependent protein kinase (CaM kinase) and endogenous
protein tyrosine kinase (Hopfield et al., 1988; Thany et al., 2007). Evidence
suggests that phosphorylation of nAChR subunits regulate the
rate of desensitization,with the greater number of phosphotyrosines indicative
of rapid recovery from desensitization (Hopfield et al., 1988;
Thany et al., 2007)."

How it is measured or detected:
Text from Table 2 in LaLone et al. (2017) Weight of evidence evaluation of a network of adverse outcome pathways linking activaiton of the nicotinic acetylcholine receptor in honey bees to colony death. Science of the Total Environment 584-585, 751-775:
"• Electrophysiological characterization for investigation of desensitization. Patch-clamp, number of channel openings per unit time
• Immunoblotting to determine phosphotyrosine content of purified nAChR"

References:
LaLone, C.A., Villeneuve, D.L., Wu-Smart, J., Milsk, R.Y., Sappington, K., Garber, K.V., Housenger, J. and Ankley, G.T., 2017. Weight of evidence evaluation of a network of adverse outcome pathways linking activation of the nicotinic acetylcholine receptor in honey bees to colony death. STOTEN. 584-585, 751-775.
Quick, M.W., Lester, R.A., 2002. Desensitization of neuronal nicotinic receptors.
J. Neurobiol. 53 (4), 457–478.
Srinivasan, R., Richards, C.I., Xiao, C., Rhee, D., Pantoja, R., Dougherty, D.A., Miwa, J.M.,
Lester, H.A., 2012. Pharmacological chaperoning of nicotinic acetylcholine receptors
reduces the endoplasmic reticulumstress response.Mol. Pharmacol. 81 (6), 759–769.
Flores, C.M., Rogers, S.W., Pabreza, L.A.,Wolfe, B.B., Kellar, K.J., 1992. A subtype of nicotinic
cholinergic receptor in rat brain is composed of alpha 4 and beta 2 subunits and is upregulated
by chronic nicotine treatment. Mol. Pharmacol. 41 (1), 31–37.
Marszalec, W., Yeh, J.Z., Narahashi, T., 2005. Desensitization of nicotine acetylcholine receptors:
modulation by kinase activation and phosphatase inhibition. Eur.
J. Pharmacol. 514 (2–3), 83–90.
Christen, V., Mittnter, F., Fent, K., 2016. Molecular effects of neonicotinoids in honey bees
(Apis mellifera). Environ. Sci. Technol. 50 (7), 4071–4081.
Ochoa, E.L., Chattopadhyay, A., McNamee, M.G., 1989. Desensitization of the nicotinic acetylcholine
receptor: molecular mechanisms and effect of modulators. Cell. Mol.
Neurobiol. 9 (2), 141–178.
Simasko, S.M., Soares, J.R., Weiland, G.A., 1986. Two components of carbamylcholine-induced
loss of nicotinic acetylcholine receptor function in the neuronal cell line
PC12. Mol. Pharmacol. 30 (1), 6–12.
Hopfield, J.F., Tank, D.W., Greengard, P., Huganir, R.L., 1988. Functional modulation of the
nicotinic acetylcholine receptor by tyrosine phosphorylation. Nature 336 (6200),
677–680.
Thany, S.H., Lenaers, G., Raymond-Delpech, V., Sattelle, D.B., Lapied, B., 2007. Exploring the
pharmacological properties of insect nicotinic acetylcholine receptors. Trends
Pharmacol. Sci. 28 (1), 14–22.